MNXR135607: reaction in the MetaNetX namespace

Reaction: Thermobiszeaxanthin-13-13 (MNXM1368762) = thermozeaxanthin-13 (MNXM1372551)
Not balanced or not checked.

The same reaction in each source database:
- ModelSEED rxn07425: Thermozeaxanthin-13 = Thermobiszeaxanthin-13-13
